Organism: Kitasatospora aureofaciens (Streptomyces aureofaciens)

Member: 1,4-alpha-glucan branching enzyme GlgB, gene glgB, UniProt P52980, EC 2.4.1.18
  Transfers a segment of a (1->4)-alpha-D-glucan chain to a primary hydroxy group in a similar glucan chain.

Pathway: glycogen biosynthesis (glycan biosynthesis) in Kitasatospora aureofaciens (Streptomyces aureofaciens).
